Reaction: UDPglucuronate + 2-Methoxyestradiol-17beta <-> UDP + 2-Methoxy-estradiol-17beta 3-glucuronide (SABIO-RK)